Pathway figure: The Janus kinase/signal transducers and activators of transcription (JAK/STAT) pathway in the fruit fly and the mouse
Paper: Bacterial and fungal pattern recognition receptors in homologous innate signaling pathways of insects and mammals. Bethany A. Stokes, et al. Front Microbiol. 2015;6:19. PMC4309185, F3
Possible Homo sapiens genes, matched automatically to the figure's text: JAK1, STAT3, MCL1, MT-CO2

Caption: The Janus kinase/signal transducers and activators of transcription (JAK/STAT) pathway in the fruit fly and the mouse. (A) The D. melanogaster JAK/STAT cytokine receptor, Domeless (Dome) is activated upon binding the Unpaired (Upd) cytokines, which causes the JAK tyrosine kinase Hopscotch (Hop) to phosphorylate itself and the cytoplasmic tail of Dome. The signal-transducer and activator of transcription at 92E (Stat92e) bind to the phosphotyrosines on the receptor, and are phosphorylated by Hop. Stat92e dissociate from the receptor, dimerize, move to the nucleus, and induce the transcription of Thioester-containing protein genes (Teps) and Turandot (Tot) stress genes. (B) In Mus musculus, interleukin-6 (IL-6) binds to its receptor (IL-6R) and activates the Glycoprotein GP130 via the JAK1/JAK2 kinases. STAT3 activation is dependent upon tyrosine phosphorylation, which induces dimerization via reciprocal phosphotyrosine-SH2 (Src homology domain 2) interaction between two STAT3 molecules. Activated STAT3 transcription factors translocate into the nucleus where they bind to consensus promoter sequences and cause the transcriptional induction of target genes, such as B-cell lymphoma-extra large (Bcl-xl), myeloid cell leukemia 1 (Mcl-1), cytochrome c oxidase II (Cox2), ILs [IL-6, IL-17, IL-23, Suppressor of cytokine signaling (Socs)].
